SCUBE3 (Homo sapiens): relations recorded in Comparative Toxicogenomics Database
This database curates links between chemicals and genes. Its gene-to-gene pairs are inferred by rule, often only because both genes are linked to the same chemical, so the cited papers may not show a direct effect.

SCUBE3 has its expression controlled by INS [PMID 28628672]; NOG [PMID 27188386].
SCUBE3 is affected by 2,2',5,5'-tetrachlorobiphenyl [PMID 36804509]; 3-isobutyl-1-methyl-7H-xanthine [PMID 28628672]; 4,4'-sulfonyldiphenol [PMID 28628672]; Arsenic [PMID 25304211]; CGP 52608 [PMID 28238834]; N-methyl-4-phenylpyridinium [PMID 17475336, 24810058]; all-trans-retinoic acid [PMID 21934132]; benzo[a]pyrene [PMID 27901495]; dexamethasone [PMID 28628672]; diallyl trisulfide [PMID 34995734]; diazinon [PMID 22964155]; dorsomorphin [PMID 27188386]; entinostat [PMID 26272509, 27188386]; indometacin [PMID 28628672]; methylmercury chloride [PMID 28001369]; nickel atom [PMID 24768652, 25583101]; sunitinib [PMID 31533062]; trichostatin A [PMID 24935251, 26272509]; triphenyl phosphate [PMID 35776891]; valproic acid [PMID 23179753, 24383497, 25979313, 26272509, 27188386, 28001369]; vorinostat [PMID 27188386].
SCUBE3 is in a complex with RORA.